PKA group
Homo sapiens, Phospho.ELM

Substrates and sites (142):
- AANAT (aralkylamine N-acetyltransferase): S205; T31
- ABCA1 (ATP binding cassette subfamily A member 1): S2054; S1042
- ABCB1 (ATP binding cassette subfamily B member 1): S683; S667
- ACLY (ATP citrate lyase): S455
- ADD1 (adducin 1): S481; S408; S436; S59
- ADD2 (adducin 2): T55
- ADRB2 (adrenoceptor beta 2): S262; S346; S345
- AKAP13 (A-kinase anchoring protein 13): S1565; S2733
- ALOX5 (arachidonate 5-lipoxygenase): S524; S272
- ANXA1 (annexin A1): T216
- APC (APC regulator of Wnt signaling pathway): S2054
- AQP2 (aquaporin 2): S256
- ARHGEF7 (Rho guanine nucleotide exchange factor 7): S516; T526
- ASIC1 (acid sensing ion channel subunit 1): S479
- ATF2 (activating transcription factor 2): S44
- ATP2B1 (ATPase plasma membrane Ca2+ transporting 1): S1178
- AURKA (aurora kinase A): T288
- BAD (BCL2 associated agonist of cell death): S75
- BRAF (B-Raf proto-oncogene, serine/threonine kinase): S429
- CACNB2 (calcium voltage-gated channel auxiliary subunit beta 2): S514; T219; S533; S534
- CAD (carbamoyl-phosphate synthetase 2, aspartate transcarbamylase, and dihydroorotase): S1406
- CAMKK1 (calcium/calmodulin dependent protein kinase kinase 1): T108
- CAPN2 (calpain 2): T370; S369
- CCND1 (cyclin D1): S90; S197; S234
- CDK16 (cyclin dependent kinase 16): S12; S110; S119; S153
- CEBPB (CCAAT enhancer binding protein beta): S288
- CETN1 (centrin 1): S170
- CETN2 (centrin 2): S170
- CFTR (CF transmembrane conductance regulator): S768; S737; S813; S753; S660; S795; S700
- CIITA (class II major histocompatibility complex transactivator): S1050; S834
- CSF2RB (colony stimulating factor 2 receptor subunit beta): S601
- CTPS1 (CTP synthase 1): T455
- CUL5 (cullin 5): S730
- CUX1 (cut like homeobox 1): S1215
- DMTN (dematin actin binding protein): S403
- DNM1L (dynamin 1L): S637
- DSP (desmoplakin): S2849
- ENSP00000248419: S330
- EPB42 (erythrocyte membrane protein band 4.2): S248
- ESR1 (estrogen receptor 1): S236
- ETV5 (ETS variant transcription factor 5): S367
- FGA (fibrinogen alpha chain): S460
- FGF2 (fibroblast growth factor 2): T121
- FXYD1 (FXYD domain containing ion transport regulator 1): S83
- GABRB1 (gamma-aminobutyric acid type A receptor subunit beta1): S434
- GFPT1 (glutamine--fructose-6-phosphate transaminase 1): S205; S235
- GFPT2 (glutamine--fructose-6-phosphate transaminase 2): S202
- GJB1 (gap junction protein beta 1): S233
- GMFB (glia maturation factor beta): S83; T27
- GNA13 (G protein subunit alpha 13): T203
- GP1BB (glycoprotein Ib platelet subunit beta): S191
- GRIA1 (glutamate ionotropic receptor AMPA type subunit 1): S863
- GRIA4 (glutamate ionotropic receptor AMPA type subunit 4): S862
- GRIK2 (glutamate ionotropic receptor kainate type subunit 2): S715; S697
- GRK1 (G protein-coupled receptor kinase 1): S21
- GRK2 (G protein-coupled receptor kinase 2): S685
- GRK7 (G protein-coupled receptor kinase 7): S36; S23
- GSK3A (glycogen synthase kinase 3 alpha): S21
- GSK3B (glycogen synthase kinase 3 beta): S9
- HAND1 (heart and neural crest derivatives expressed 1): T107; S109; S98
- HDAC8 (histone deacetylase 8): S39
- HMGN1 (high mobility group nucleosome binding domain 1): S25; S21
- HNRNPA1 (heterogeneous nuclear ribonucleoprotein A1): S199
- HNRNPD (heterogeneous nuclear ribonucleoprotein D): S87
- HRH1 (histamine receptor H1): S398
- ITGA4 (integrin subunit alpha 4): S1027
- KCNH2 (potassium voltage-gated channel subfamily H member 2): S1137; S283
- LASP1 (LIM and SH3 protein 1): S146
- LCP1 (lymphocyte cytosolic protein 1): S5; S7
- LIPE (lipase E, hormone sensitive type): S951; S950; S853; S855
- LRP1 (LDL receptor related protein 1): S4520; S4517
- MAPT (microtubule associated protein tau): S531
- MC4R (melanocortin 4 receptor): S329; T312; S330
- MIP (major intrinsic protein of lens fiber): S229; S231
- MSN (moesin): T558
- MYBPC3 (myosin binding protein C3): S275; S304; S311; S284
- MYLK (myosin light chain kinase): S13
- MYOM1 (myomesin 1): S482
- NCF1 (neutrophil cytosolic factor 1): S320; S370; S328; S303; S359; S348
- NEDD4L (NEDD4 like E3 ubiquitin protein ligase): S448; T367; S342
- NF2 (NF2, moesin-ezrin-radixin like (MERLIN) tumor suppressor): S518
- NFATC1 (nuclear factor of activated T cells 1): S245; S294; S269
- NFE2L1 (NFE2 like bZIP transcription factor 1): S599
- NFKB1 (nuclear factor kappa B subunit 1): S337
- NGFR (nerve growth factor receptor): S303
- NOLC1 (nucleolar and coiled-body phosphoprotein 1): S623
- NOS3 (nitric oxide synthase 3): S633
- NPR1 (natriuretic peptide receptor 1): S529
- P01233: S86; T117; S116
- P30443: S337; S336; S343
- P62807: S37; S15; S33
- PAH (phenylalanine hydroxylase): S16
- PDE3B (phosphodiesterase 3B): S318
- PDE4B (phosphodiesterase 4B): S133
- PDE5A (phosphodiesterase 5A): S102
- PFKL (phosphofructokinase, liver type): T773
- PIN1 (peptidylprolyl cis/trans isomerase, NIMA-interacting 1): S16
- PLCB3 (phospholipase C beta 3): S1105
- PLCG1 (phospholipase C gamma 1): S1248
- PLN (phospholamban): S16
- POU2F1 (POU class 2 homeobox 1): S385
- PPP1R14A (protein phosphatase 1 regulatory inhibitor subunit 14A): T38
- PPP1R14D (protein phosphatase 1 regulatory inhibitor subunit 14D): T58
- PPP1R3A (protein phosphatase 1 regulatory subunit 3A): S48; S65
- PPP1R8 (protein phosphatase 1 regulatory subunit 8): S199; S178
- PPP1R9B (protein phosphatase 1 regulatory subunit 9B): S100; S94
- PRKAR2A (protein kinase cAMP-dependent type II regulatory subunit alpha): S99
- PRKAR2B (protein kinase cAMP-dependent type II regulatory subunit beta): S114
- PSEN1 (presenilin 1): S310
- PTBP1 (polypyrimidine tract binding protein 1): S16
- PTGER4 (prostaglandin E receptor 4): S259; S222
- PTPN12 (protein tyrosine phosphatase non-receptor type 12): S39; S435
- PTPN7 (protein tyrosine phosphatase non-receptor type 7): S44
- RAF1 (Raf-1 proto-oncogene, serine/threonine kinase): S259; S43; S621
- RAP1A (RAP1A, member of RAS oncogene family): S180
- RAP1B (RAP1B, member of RAS oncogene family): S179
- RAP1GAP (RAP1 GTPase activating protein): S490; S499
- RGS10 (regulator of G protein signaling 10): S168
- RGS14 (regulator of G protein signaling 14): S260; T496
- RHOA (ras homolog family member A): S188
- RYR2 (ryanodine receptor 2): S2808; S2031
- SGK1 (serum/glucocorticoid regulated kinase 1): T369
- SI (sucrase-isomaltase): S7
- SLC2A2 (solute carrier family 2 member 2): S491; S505; S503
- SLC4A4 (solute carrier family 4 member 4): S1026
- SOX9 (SRY-box transcription factor 9): S64; S181
- SRC (SRC proto-oncogene, non-receptor tyrosine kinase): S17
- STK24 (serine/threonine kinase 24): T18
- STMN1 (stathmin 1): S63
- STOM (stomatin): S10
- SUN2 (Sad1 and UNC84 domain containing 2): S54; S116; S12
- SYN2 (synapsin II): S10
- TAL1 (TAL bHLH transcription factor 1, erythroid differentiation factor): S172
- TH (tyrosine hydroxylase): S71
- THOP1 (thimet oligopeptidase 1): S643
- TNNI3 (troponin I3, cardiac type): S24; S23
- TPH1 (tryptophan hydroxylase 1): S58
- VASP (vasodilator stimulated phosphoprotein): S239; T278; S157
- VDR (vitamin D receptor): S182
- VTN (vitronectin): S397
- WT1 (WT1 transcription factor): S365; S393
- YWHAZ (tyrosine 3-monooxygenase/tryptophan 5-monooxygenase activation protein zeta): S58
